MNXR97653: DUTP transport via dADP antiport

Reaction: dUTP [side 1] + dADP [side 2] = dUTP [side 2] + dADP [side 1]
Mass and charge balanced. Transport between compartments.
Compounds:
- dUTP (MNXM452; chebi:61555), C9H11N2O14P3, charge -4, SMILES O=C1C=CN([C@H]2C[C@H](O)[C@@H](COP(=O)([O-])OP(=O)([O-])OP(=O)([O-])[O-])O2)C(=O)N1
- dADP (MNXM735047; chebi:57667), C10H12N5O9P2, charge -3, SMILES NC1=NC=NC2=C1N=CN2[C@H]1C[C@H](O)[C@@H](COP(=O)([O-])OP(=O)([O-])[O-])O1

The same reaction in each source database:
- BiGG DNDPt40m (DUTP transport via dADP antiport): DADP C10H12N5O9P2 [cytosol] + DUTP C9H11N2O14P3 [mitochondrion] = DUTP C9H11N2O14P3 [cytosol] + DADP C10H12N5O9P2 [mitochondrion]
- VMH DNDPt40m: dADP [mitochondrion] + dUTP [cytosol] => dADP [cytosol] + dUTP [mitochondrion]
